SCF(COI1) ubiquitin ligase complex, variant CUL1-RBX1A-ASK11
Organism: Arabidopsis thaliana
Complex Portal accession: CPX-1438
Also called: CRL1 complex; SCF-COI1 ubiquitin-ligase complex; Cullin-RING Ligase 1 complex; Cullin-RING ubiquitin Ligase 1 complex; Cullin-Really Interesting New Gene E3 Ligase 1; Cullin-RING E3 ubiquitin ligase 1
Assembly: Heterotetramer

SCF(COI1) is a member of the SCF (Skp1-Cullin-F-box) E3 ubiquitin ligase family, which catalyse the last step of ubiquitination cascade, promoting transfer of ubiquitin from an E2 enzyme to form a covalent bond with a substrate lysine. It perceives jasmonate signal and degrades Jasmonate ZIM Domain (JAZ) proteins, which repress the transcription factor MYC2 (Q39204) that binds to cis-acting elements of jasmonate response genes.

Properties: CUL1 is rigid and elongated and functions as a scaffold in the complex. ASK11 binds to the N-terminal Cullin repeat region 1 of CUL1 (CR1) and acts as an adapter recruiting the F-box protein COI1 which binds jasmonate and the substrate JAZ proteins. RBX1A binds to the C-terminal cullin-homology domain of CUL1 (CH) and recruits the E2 enzyme. N-terminal tri-helical F-box motif of COI1 binds to ASK11 via its C-terminal horseshoe-shaped solenoid domain formed by 18 tandem leucine-rich repeats (LRR). The top surface of the COI1 LRR domain has three long intra-repeat loops (loop-2, loop-12 and loop-14) that are involved in hormone and polypeptide substrate binding. The short Glu200-Val220 sequence of JAZ family protein TIFY10A (Q9LMA8) functions as the JAZ1 degron. Inositol pentakisphosphate functions as a cofactor of COI1 and potentiates jasmonate perception by the complex.

Gene Ontology: jasmonic acid mediated signaling pathway (GO:0009867); response to jasmonic acid (GO:0009753); SCF ubiquitin ligase complex (GO:0019005)

Components:
- jasmonates (CHEBI:24937), 1 copy
- zinc(2+) (CHEBI:29105), 3 copies
- COI1 (Coronatine-insensitive protein 1, UniProt O04197), 1 copy
- ASK11 (SKP1-like protein 11, UniProt O49484), 1 copy
- RBX1A (RING-box protein 1a, UniProt Q940X7), 1 copy
- CUL1 (Cullin-1, UniProt Q94AH6), 1 copy

EC: 2.3.2.27
Evidence: biological system reconstruction evidence based on inference from background scientific knowledge used in manual assertion (ECO:0005547)
References: PMID 20927106, PMID 21554755